Organism: Sclerotinia sclerotiorum (strain ATCC 18683 / 1980 / Ss-1) (White mold) (Whetzelinia sclerotiorum)

Member: Scytalone dehydratase SCD1, gene SCD1, UniProt A0A1D9Q0B7, EC 4.2.1.94
  scytalone = 1,3,8-trihydroxynaphthalene + H2O [RHEA:24396]
  Location: Endosome
  Function: Scytalone dehydratase; part of the gene cluster that mediates the biosynthesis of dihydroxynaphthalene (DHN)-melanin, a bluish-green pigment that protects from UV radiations (By similarity). Contributes to the initial formation of sclerotia (PubMed:29024255). Plays also important roles in mycelial growth, ambient pH, hyphal branching and resistance to irradiation (PubMed:29024255).
  Evidence for the pathway: by similarity
Member: Trihydroxynaphthalene reductase 1, gene THR1, UniProt A0A1D9QBH7, EC 1.1.1.-
  Function: Trihydroxynaphthalene reductase involved the biosynthesis of dihydroxynaphthalene (DHN)-melanin, a bluish-green pigment that protects from UV radiations (Probable). Contributes to the maturation of sclerotia (PubMed:29024255). Plays also important roles in mycelial growth, ambient pH, hyphal branching and resistance to irradiation (PubMed:29024255).
  Evidence for the pathway: curator inference (PMID:29024255)

Pathway: melanin biosynthesis (pigment biosynthesis) in Sclerotinia sclerotiorum (strain ATCC 18683 / 1980 / Ss-1) (White mold) (Whetzelinia sclerotiorum).
